agomelatine
Mus musculus, Comparative Toxicogenomics Database, MeSH C084711

Agomelatine results in increased expression of mRNA:
- Bdnf, Nr3c1 (PMID 19775499)

Interactions in context:
- [Caffeine co-treated with agomelatine] results in decreased expression of SLC6A15 mRNA (PMID 29882086)

Effects on cell and tissue processes:
- agomelatine inhibits the reaction [Scopolamine results in decreased memory] (PMID 25394903)
- agomelatine promotes the reaction [Ritanserin inhibits the reaction [Scopolamine results in decreased memory]] (PMID 25394903)
- Ritanserin promotes the reaction [agomelatine inhibits the reaction [Scopolamine results in decreased memory]] (PMID 25394903)
- [Caffeine results in increased response to antidepressant] which results in increased susceptibility to agomelatine (PMID 29882086)
